TCA cycle VI (Helicobacter) (MetaCyc pathway; reactions matched in BKMS-react)

- fumarate hydratase (EC 4.2.1.2) [Homo sapiens FH; Mus musculus Fh; Saccharomyces cerevisiae S288C FUM1; Escherichia coli K-12 fumA, fumB, fumC, fumD, fumE; Arabidopsis thaliana FUM1, FUM2; Bacillus subtilis subsp. subtilis str. 168 fumC]; (S)-2-methylmalate dehydratase (EC 4.2.1.34): (S)-malate = fumarate + H2O
   note: natural substrates
   ids: KEGG R01082; MetaCyc FUMHYDR-RXN; SABIO-RK 256; BRENDA BR3389
- malate dehydrogenase (quinone) (EC 1.1.5.4) [Escherichia coli K-12 mqo]: (S)-malate + menaquinone = oxaloacetate + menaquinol
   note: natural substrates
   ids: MetaCyc RXNI-3
- citrate (Si)-synthase (EC 2.3.3.1) [Homo sapiens CS; Mus musculus Cs; Saccharomyces cerevisiae S288C CIT1, CIT3]; homocitrate synthase (EC 2.3.3.14) [Saccharomyces cerevisiae S288C LYS20, LYS21]; citrate synthase (unknown stereospecificity) (EC 2.3.3.16) [Saccharomyces cerevisiae S288C CIT2; Escherichia coli K-12 gltA, prpC; Arabidopsis thaliana CSY1, CSY2, CSY3, CSY4, CSY5; Bacillus subtilis subsp. subtilis str. 168 citZ, citA, mmgD]; citrate (Re)-synthase (EC 2.3.3.3): acetyl-CoA + H2O + oxaloacetate = citrate + CoA
   note: (pro-S)-carboxymethyl-forming (ec 2.3.3.1)   (pro-R)-carboxymethyl-forming (ec 2.3.3.3)   unknown stereospecificity (ec 2.3.3.16); The mammalian citrate synthase is located solely in the mitochondrial matrix. Citrate enters the mitochondrial matrix to react with the enzyme. Experiments done in rat liver indicate that this reaction is physiologically irreversible |CITS: [7060582]|. The reaction occurs in peroxisome in fungi |CITS: [1897942]| and plants |CITS: [15923350]| and in bacterial cytosol |CITS: [4211224]|.; natural substrates
   ids: KEGG R00351; MetaCyc CITSYN-RXN; SABIO-RK 267; BRENDA BR44118
- 2-oxoacid oxidoreductase (ferredoxin) (EC 1.2.7.11); 2-oxoglutarate synthase (EC 1.2.7.3): 2-oxoglutarate + CoA + 2 oxidized ferredoxin = succinyl-CoA + CO2 + 2 reduced ferredoxin + 2 H+
   note: natural substrates, generic, protein
   ids: KEGG R01197; MetaCyc 2-OXOGLUTARATE-SYNTHASE-RXN; BRENDA BR50765
- succinate dehydrogenase (electrogenic, proton-motive force generating) (EC 7.1.1.12); succinate dehydrogenase (EC 1.3.5.1) [Homo sapiens SDHA, SDHB; Mus musculus Sdha, Sdhb; Saccharomyces cerevisiae S288C SDH1, SDH2, YJL045W; Escherichia coli K-12 frdA, frdB, sdhA, sdhB; Arabidopsis thaliana SDH1-1, SDH1-2, SDH2-1, SDH2-2, SDH2-3; Bacillus subtilis subsp. subtilis str. 168 sdhA, sdhB]: succinate + menaquinone + 2 H+[side 1] = fumarate + menaquinol + 2 H+[side 2]
   note: Menaquinone is a poor electron acceptor from succinate and this reaction is energetically unfavourable. Succinate:menaquinone oxidoreductase activity is specifically inhibited by agents which dissipate the membrane potential implicating the proton gradient as a driving force. In this model the protons for menaquinone reduction are taken up from the periplasm, the protons liberated upon succinate oxidation are released to the cytoplasm and both reactions are linked by the transfer of electrons through the enzyme |CITS: [9799121]| (see also |CITS: [17154542]|); natural substrates
   ids: MetaCyc R601-RXN,RXN-21394; SABIO-RK 7838; BRENDA BR53482
- succinyl-CoA:acetate CoA-transferase (EC 2.8.3.18); 3-oxoacid CoA-transferase (EC 2.8.3.5) [Homo sapiens OXCT1, OXCT2; Mus musculus Oxct2a, Oxct2b, Oxct1; Bacillus subtilis subsp. subtilis str. 168 scoA, scoB]: succinyl-CoA + acetoacetate = succinate + acetoacetyl-CoA
   note: natural substrates
   ids: KEGG R00410; MetaCyc RXNI-2; SABIO-RK 867; BRENDA BS360598
- isocitrate dehydrogenase (NADP+) (EC 1.1.1.42) [Homo sapiens IDH1, IDH2; Mus musculus Idh1, Idh2; Saccharomyces cerevisiae S288C IDP2, IDP3, IDP1; Escherichia coli K-12 icd; Arabidopsis thaliana CICDH, At5g14590, ICDH; Bacillus subtilis subsp. subtilis str. 168 icd]: D-isocitrate + NADP+ = 2-oxoglutarate + CO2 + NADPH
   note: natural substrates
   ids: MetaCyc ISOCITDEH-RXN; SABIO-RK 14842,15247; BRENDA BS370920
- 2-methylcitrate dehydratase (2-methyl-trans-aconitate forming) (EC 4.2.1.117); aconitate hydratase (EC 4.2.1.3) [Homo sapiens ACO1, ACO2; Mus musculus Aco1, Aco2; Saccharomyces cerevisiae S288C ACO1; Escherichia coli K-12 acnA, acnB, prpD; Arabidopsis thaliana ACO1, ACO2, ACO3; Bacillus subtilis subsp. subtilis str. 168 citB]; no enzyme assigned: citrate = cis-aconitate + H2O
   note: natural substrates
   ids: KEGG R01325; MetaCyc ACONITATEDEHYDR-RXN; SABIO-RK 268; BRENDA BR419
- no enzyme assigned: cis-aconitate + H2O = D-threo-isocitrate
   note: natural substrates
   ids: MetaCyc ACONITATEHYDR-RXN
Gene names in square brackets are Swiss-Prot proteins with that EC number.